iND750: Galactose metabolism
Organism: Saccharomyces cerevisiae S288C
13 reactions and 12 genes.

1. Alpha glucosidase (MALT), EC 3.2.1.20
   H2O + Maltose => 2 D-Glucose  (cytosol)
   Genes: IMA5 [YJL216C] or IMA1 [YGR287C] or MAL32 [YBR299W] or IMA4 [YJL221C] or MAL12 [YGR292W] or IMA3 [YIL172C]

2. Melibiitol galactohydrolase (MELTGH), EC 3.2.1.22
   H2O + Melibiitol <=> D-Galactose + D-Sorbitol  (cytosol)
   Genes: YBR184W

3. Epimelibiose galactohydrolase (EPMGH), EC 3.2.1.22
   Epimelibiose + H2O <=> D-Galactose + D-Mannose  (cytosol)
   Genes: YBR184W

4. 1 alpha D Galactosyl myo inositol galactohydrolase (GALIGH), EC 3.2.1.22
   1 alpha D Galactosyl myo inositol + H2O <=> D-Galactose + Myo-Inositol  (cytosol)
   Genes: YBR184W

5. Galactokinase (GALKr), EC 2.7.1.6
   ATP + D-Galactose => ADP + Alpha-D-Galactose 1-phosphate + H+  (cytosol)
   Genes: GAL1 [YBR020W]

6. Galactose 1 phosphate uridylyltransferase (GALT), EC 2.7.7.10, 2.7.7.64
   Alpha-D-Galactose 1-phosphate + H+ + UTP <=> Diphosphate + UDPgalactose  (cytosol)
   Genes: GAL7 [YBR018C]

7. UDPglucose 4-epimerase (UDPG4E), EC 5.1.3.2
   UDPglucose <=> UDPgalactose  (cytosol)
   Genes: GAL10 [YBR019C]

8. UDPglucose--hexose-1-phosphate uridylyltransferase (UGLT), EC 2.7.7.12
   Alpha-D-Galactose 1-phosphate + UDPglucose <=> D-Glucose 1-phosphate + UDPgalactose  (cytosol)
   Genes: GAL7 [YBR018C]

9. UTP-glucose-1-phosphate uridylyltransferase (irreversible) (GALUi), EC 2.7.7.9, 2.7.7.64
   D-Glucose 1-phosphate + H+ + UTP <=> Diphosphate + UDPglucose  (cytosol)
   Genes: UGP1 [YKL035W] or YHL012W

10. Galactosylglycerol galactohydrolase (GGLGH), EC 3.2.1.22
   Galactosylglycerol + H2O <=> D-Galactose + Glycerol  (cytosol)
   Genes: YBR184W

11. Alpha D glucoside glucohydrase (DGGH), EC 3.2.1.20, 3.2.1.22
   D Gal alpha 1 6D Glucose + H2O => D-Galactose + D-Glucose  (cytosol)
   Genes: IMA4 [YJL221C]

12. A-galactosidase (melibiose) (GALS3), EC 3.2.1.22
   H2O + Melibiose => D-Galactose + D-Glucose  (cytosol)
   Genes: YBR184W

13. Raffinose galactohydrolase (RAFGH), EC 3.2.1.22
   H2O + Raffinose => D-Galactose + Sucrose  (cytosol)
   Genes: YBR184W

Genes: IMA5, IMA1, MAL32, IMA4, MAL12, IMA3, YBR184W, GAL1, GAL7, UGP1, YHL012W, GAL10